Organism: Helianthus annuus (Common sunflower)

Member: Alpha-copaene synthase, gene CS, UniProt Q4U3F6, EC 4.2.3.133, 4.2.3.104, 4.2.3.125
  (2E,6E)-farnesyl diphosphate => alpha-copaene + diphosphate [RHEA:33991] PMID:19580670
  (2E,6E)-farnesyl diphosphate => alpha-muurolene + diphosphate [RHEA:33103] PMID:19580670
  (2E,6E)-farnesyl diphosphate => alpha-humulene + diphosphate [RHEA:31895] PMID:19580670
  Cofactors: Mg(2+)
  Evidence for the pathway: curator inference (PMID:30468448)
Member: Germacrene A acid 8-beta-hydroxylase, gene CYP71BL1, UniProt F8S1H3, EC 1.14.14.168
  germacra-1(10),4,11(13)-trien-12-oate + reduced [NADPH--hemoprotein reductase] + O2 => 8beta-hydroxygermacra-1(10),4,11(13)-trien-12-oate + oxidized [NADPH--hemoprotein reductase] + H2O + H(+) [RHEA:57964] PMID:21515683, PMID:29758164
  Cofactors: heme
  Location: Membrane; Single-pass type II membrane protein
  Function: Involved in the biosynthesis of germacrene-derived sesquiterpene lactones (PubMed:30468448). Hydroxylates germacrene A acid to 8-beta-hydroxy-germacrene A acid (PubMed:21515683, PubMed:29758164). Unlike 6-alpha-hydroxy-germacrene A acid, this compound cannot undergo spontaneous lactonization (PubMed:21515683, PubMed:29758164).
  Evidence for the pathway: experimental (PMID:29758164, PMID:30468448)
Member: Eupatolide synthase, gene CYP71DD6 (HannXRQ_Chr03g0072541), UniProt F8S1H8, EC 1.14.14.169
  8beta-hydroxygermacra-1(10),4,11(13)-trien-12-oate + reduced [NADPH--hemoprotein reductase] + O2 => eupatolide + oxidized [NADPH--hemoprotein reductase] + 2 H2O [RHEA:57972] PMID:29758164
  Cofactors: heme
  Location: Membrane; Single-pass type II membrane protein
  Evidence for the pathway: experimental (PMID:29758164)
Member: Germacrene A hydroxylase, gene GAO, UniProt D5JBX0, EC 1.14.14.95
  (+)-(R)-germacrene A + 3 reduced [NADPH--hemoprotein reductase] + 3 O2 => germacra-1(10),4,11(13)-trien-12-oate + 3 oxidized [NADPH--hemoprotein reductase] + 4 H2O + 4 H(+) [RHEA:30303] PMID:20351109
  Cofactors: heme
  Location: Endoplasmic reticulum membrane; Single-pass type II membrane protein
  Evidence for the pathway: curator inference (PMID:30468448)
Member: Germacrene A synthase 1, gene GAS1, UniProt Q4U3F7, EC 4.2.3.23
  (2E,6E)-farnesyl diphosphate => (+)-(R)-germacrene A + diphosphate [RHEA:12516] PMID:19580670
  Cofactors: Mg(2+)
  Function: Sesquiterpene synthase involved in germacrene A biosynthesis (PubMed:19580670). Germacrene A is a precursor of several sesquiterpene lactones (PubMed:19580670).
  Evidence for the pathway: by similarity
Member: Germacrene A synthase 2, gene GAS2, UniProt B0FGA9, EC 4.2.3.23
  (2E,6E)-farnesyl diphosphate => (+)-(R)-germacrene A + diphosphate [RHEA:12516] PMID:19580670
  Cofactors: Mg(2+)
  Function: Sesquiterpene synthase involved in germacrene A biosynthesis (PubMed:19580670). Germacrene A is a precursor of several sesquiterpene lactones (PubMed:19580670).
  Evidence for the pathway: by similarity

Pathway: terpenoid biosynthesis (secondary metabolite biosynthesis) in Helianthus annuus (Common sunflower).
